microRNA: hsa-miR-329-5p
Species: Homo sapiens
Database: miRTarBase
Content: experimentally tested microRNA to target interactions; genes are those of the organism named

Repressed targets with strong evidence (1):
- RAB10 (RAB10, member RAS oncogene family): Luciferase reporter assay, qRT-PCR, Western blot; PMID 27487475

Weak evidence from HITS-CLIP, PMID 19536157 (4):
- LY6K (lymphocyte antigen 6 family member K)
- CAMK4 (calcium/calmodulin dependent protein kinase IV)
- FRRS1L (ferric chelate reductase 1 like)
- RD3 (RD3 regulator of GUCY2D)

Weak evidence from HITS-CLIP, PMID 23313552 (2):
- PANK1 (pantothenate kinase 1)
- RPS21 (ribosomal protein S21)

Weak evidence from HITS-CLIP, PMID 23824327 (19):
- ARFGEF2 (ARF guanine nucleotide exchange factor 2)
- ATP1B4 (ATPase Na+/K+ transporting family member beta 4)
- CELF2 (CUGBP Elav-like family member 2)
- DENND5B (DENN domain containing 5B)
- DEPTOR (DEP domain containing MTOR interacting protein)
- ENTPD5 (ectonucleoside triphosphate diphosphohydrolase 5)
- FAM227A (family with sequence similarity 227 member A)
- FAXC (failed axon connections homolog, metaxin like GST domain containing)
- GATAD2B (GATA zinc finger domain containing 2B)
- GLIPR1L2 (GLIPR1 like 2)
- GNAL (G protein subunit alpha L)
- HOXD11 (homeobox D11)
- MIDN (midnolin)
- P2RY1 (purinergic receptor P2Y1)
- REL (REL proto-oncogene, NF-kB subunit)
- SLC38A1 (solute carrier family 38 member 1)
- TRIM10 (tripartite motif containing 10)
- TRIM71 (tripartite motif containing 71)
- VWC2L (von Willebrand factor C domain containing 2 like)

Weak evidence from HITS-CLIP, PMID 24906430 (1):
- ERBB2 (erb-b2 receptor tyrosine kinase 2)

Weak evidence from HITS-CLIP, PMID 27418678 (7):
- ARHGEF26 (Rho guanine nucleotide exchange factor 26)
- DCD (dermcidin)
- MAP3K2 (mitogen-activated protein kinase kinase kinase 2)
- SP110 (SP110 nuclear body protein)
- TNRC6B (trinucleotide repeat containing adaptor 6B)
- ZBTB20 (zinc finger and BTB domain containing 20)
- ZNF384 (zinc finger protein 384)

Weak evidence from HITS-CLIP, PMID 28735896 (1):
CHD5

Weak evidence from PAR-CLIP, PMID 20371350 (13):
YWHAE, ZFP69B, PDPK1, PLD5, PTBP1, ZNF616, CDV3, GPBP1L1, CNTLN, SMCR8, ERGIC2, PDCD4, PTMA

Weak evidence from PAR-CLIP, PMID 21572407 (14):
CNNM2 HIF1A ELOVL5 GSTM4 ACVR2B HOXD13 ZNF487 PAG1 ZNF439 FOXC1 CNKSR3 TMEM106C CA12 ZFX

Weak evidence from PAR-CLIP, PMID 22012620 (4):
SNX33, FBXO41, HCN4, DNAJC10

Weak evidence from PAR-CLIP, PMID 22100165 (4):
ACSL3, CRNKL1, RBM3, TMEM196

Weak evidence from PAR-CLIP, PMID 23446348 (6):
CASP10 CDKN1B EPS15L1 HNRNPU PEX26 WASL

Weak evidence from PAR-CLIP, PMID 23592263 (17):
CNN2 EFHD2 KRT8 CREBRF EMSY ADM NKAPD1 SUB1 USP36 PAFAH1B2 WRN PPP1R15B MYLIP SLC16A7 TBC1D5 SEC24A SMAD5

Weak evidence from PAR-CLIP, PMID 24398324 (3):
ACER2, ACTB, ZNF83

Weak evidence from PAR-CLIP, PMID 26701625 (4):
- DOT1L (DOT1 like histone lysine methyltransferase)
- EIF5A2 (eukaryotic translation initiation factor 5A2)
- MLX (MAX dimerization protein MLX)
- ZNF669 (zinc finger protein 669)

Weak evidence from PAR-CLIP, PMID 27292025 (3):
ZNF431 CLDN12 AIDA
